Pathway figure: Schematic diagram illustrates the role of circCOL5A1 as a ceRNA for miR-7-5p to release Epac1 in regulating the pathological phenotype of keloids
Paper: Circular RNA CircCOL5A1 Sponges the MiR-7-5p/Epac1 Axis to Promote the Progression of Keloids Through Regulating PI3K/Akt Signaling Pathway. Wenchang Lv, et al. Front Cell Dev Biol. 2021;9:626027. PMC7859531, FIGURE 7
Automatic matches of the figure's words to Homo sapiens gene names (unchecked): AKT2, AKT3, AKT1, DICER1, DROSHA, DGCR8, PIK3CA, PIK3CG, PIK3R3, PIK3R4, PIK3CB, PIK3CD, PIK3R5, PIK3R6

Caption: The schematic diagram illustrates the role of circCOL5A1 as a ceRNA for miR-7-5p to release Epac1 in regulating the pathological phenotype of keloids. circCOL5A1 was generated by the head-to-tail splicing of COL5A1 in the nucleus and then functioned as ceRNA in the cytoplasm. circCOL5A1 reversed miR-7-5p-induced enhancement of HKFs biological function via the PI3K/Akt signaling pathway, including proliferation, migration, apoptosis, collagen production, and myofibroblast activation. Mechanismly, circRNAs could restore the expression of miR-7-5p target Epac1, forming the circCOL5A1/miR-7-5p/Epac1 regulating axis. The miR∗ represented a segment of RNA on the pre-miRNA, and its position happened to be opposite that of the mature miRNA.
